Equation: ent-isokaurene + 2 reduced [NADPH--hemoprotein reductase] + 2 O2 = ent-isokaurene-2beta,3beta-diol + 2 oxidized [NADPH--hemoprotein reductase] + 2 H2O + 2 H(+)
Left side:
- ent-isokaurene: CHEBI:50783; formula C20H32, charge 0; SMILES CC1=C[C@@]23CC[C@@H]4C(C)(C)CCC[C@@]4(C)[C@@H]2CC[C@@H]1C3
- 2 x reduced [NADPH--hemoprotein reductase]: GENERIC:11964; reactive part FMNH2 (CHEBI:57618)
- 2 x O2 [dioxygen]: CHEBI:15379; formula O2, charge 0; SMILES O=O
Right side:
- ent-isokaurene-2beta,3beta-diol [2α,3α-dihydroxy-ent-isokaurene]: CHEBI:140275; formula C20H32O2, charge 0; SMILES CC1=C[C@@]23CC[C@@H]4C(C)(C)[C@H](O)[C@H](O)C[C@@]4(C)[C@@H]2CC[C@@H]1C3
- 2 x oxidized [NADPH--hemoprotein reductase]: GENERIC:11965; reactive part FMN (CHEBI:58210)
- 2 x H2O [water]: CHEBI:15377; formula H2O, charge 0; SMILES O
- 2 x H(+) [hydron]: CHEBI:15378; formula H, charge 1; SMILES [H+]
Reaction SMILES (left to right): [H][C@@]12CC[C@@H]3C[C@]1(C=C3C)CC[C@]1([H])C(C)(C)CCC[C@@]21C.CC1=C(C)C=C2C(=C1)NC1=C(NC(=O)NC1=O)N2C[C@H](O)[C@H](O)[C@H](O)COP(=O)([O-])[O-].CC1=C(C)C=C2C(=C1)NC1=C(NC(=O)NC1=O)N2C[C@H](O)[C@H](O)[C@H](O)COP(=O)([O-])[O-].O=O.O=O>>[H][C@@]12CC[C@@H]3C[C@]1(C=C3C)CC[C@]1([H])C(C)(C)[C@H](O)[C@H](O)C[C@@]21C.CC1=C(C)C=C2C(=C1)/N=C1/C(=O)[N-]C(=O)N=C1N2C[C@H](O)[C@H](O)[C@H](O)COP(=O)([O-])[O-].CC1=C(C)C=C2C(=C1)/N=C1/C(=O)[N-]C(=O)N=C1N2C[C@H](O)[C@H](O)[C@H](O)COP(=O)([O-])[O-].[H]O[H].[H]O[H].[H+].[H+]
Status: approved, chemically balanced.

Enzymes curated in Swiss-Prot (1 proteins, 1 organisms):
- Oryza sativa subsp. japonica (Rice): CYP71Z6 (A3A871; experimental; PMID:21985968)

Literature: PMID:25758958, PMID:21985968

Enzyme classification: EC 1.14.14.76, ent-isokaurene C2/C3-hydroxylase
Gene Ontology function: GO:0036201 ent-isokaurene C2-hydroxylase activity
Cross-references: MetaCyc RXN-18939
Comment: Multistep reaction: RHEA:31947 and RHEA:56340
Rhea entry RHEA:56336.
